Organism: Pectobacterium atrosepticum (strain SCRI 1043 / ATCC BAA-672) (Erwinia carotovora subsp. atroseptica)

Sub-pathway: D-fructose 6-phosphate from N-acetylneuraminate
Step 5 of 5: Glucosamine-6-phosphate deaminase, gene nagB (ECA1326), UniProt Q6D7J9, EC 3.5.99.6
  alpha-D-glucosamine 6-phosphate + H2O = beta-D-fructose 6-phosphate + NH4(+) [RHEA:12172]
  Regulation: Allosterically activated by N-acetylglucosamine 6-phosphate (GlcNAc6P).
  Function: Catalyzes the reversible isomerization-deamination of glucosamine 6-phosphate (GlcN6P) to form fructose 6-phosphate (Fru6P) and ammonium ion.
  Evidence for the pathway: by sequence model

Pathway: N-acetylneuraminate degradation (amino-sugar metabolism) in Pectobacterium atrosepticum (strain SCRI 1043 / ATCC BAA-672) (Erwinia carotovora subsp. atroseptica).
